Tricarboxylic acid cycle in Burkholderia multivorans (strain ATCC 17616 / 249)

Class: Carbohydrate metabolism

Sub-pathway: succinate from succinyl-CoA (ligase route)
Step 1 of 1: Succinate--CoA ligase [ADP-forming] subunit beta, gene sucC (Bmul_0653), UniProt A9AFT3, EC 6.2.1.5
  succinyl-CoA + ADP + phosphate => succinate + ATP + CoA [RHEA:17661]
  succinyl-CoA + GDP + phosphate => GTP + succinate + CoA [RHEA:22120]
  Cofactors: Mg(2+)
  Function: Succinyl-CoA synthetase functions in the citric acid cycle (TCA), coupling the hydrolysis of succinyl-CoA to the synthesis of either ATP or GTP and thus represents the only step of substrate-level phosphorylation in the TCA. The beta subunit provides nucleotide specificity of the enzyme and binds the substrate succinate, while the binding sites for coenzyme A and phosphate are found in the alpha subunit.
  Evidence for the pathway: by sequence model
